Pathway figure: Simplified schematic summary of PIF-mediated signaling pathways
Paper: PIFs: pivotal components in a cellular signaling hub. Pablo Leivar, et al. Trends Plant Sci. ;16(1):19-28. PMC3019249, F2

Caption: Simplified schematic summary of PIF-mediated signaling pathways. phy photoactivation (Pfr formation) triggers rapid nuclear-localized proteolysis of the PIF proteins. Under long-term light exposure, a direct, mutually negative feedback loop from the PIFs to phyB emerges, whereby the PIFs modulate phyB abundance concomitantly with the converse, by inducing COP1-catalyzed ubiquitylation and degradation of phyB. In addition to this direct regulation of PIF protein abundance, photoactivated phys regulate PIF activity indirectly (i) at the transcriptional level via control of the circadian clock, which in turn induces circadian oscillations in PIF4 and PIF5 gene expression in the light, (ii) at the post-translational level via modulation of the GA signaling pathway, which controls the abundance of DELLA proteins, which, in turn, act negatively on PIF transcriptional activity through binding to the bHLH domain, and, potentially, (iii) by an unknown mechanism via the COP1–SPA regulatory pathway (broken line). PIF4 and PIF5 are also subject to negative feedback regulation via inhibitory heterodimer formation with HFR1, whose gene expression level is promoted by PIF4 and PIF5 in response to vegetational shade. These alterations in abundance or activity result in activation or repression of PIF target-genes, leading in turn to propagation of the cascade of transcriptional changes that drive the overt morphogenic responses. High temperature acts specifically through PIF4 by an unknown mechanism to induce enhanced elongation growth.
